Organism: Mycobacterium avium

Sub-pathway: D-alanine from L-alanine
Step 1 of 1: Alanine racemase, gene alr, UniProt Q9L888, EC 5.1.1.1
  L-alanine = D-alanine [RHEA:20249] PMID:11267762
  Cofactors: pyridoxal 5'-phosphate
  Regulation: Inhibited by cycloserine.
  Function: Catalyzes the interconversion of L-alanine and D-alanine.
  Evidence for the pathway: by sequence model

Pathway: D-alanine biosynthesis (amino-acid biosynthesis) in Mycobacterium avium.
